Possible Homo sapiens genes, matched automatically to the figure's text: ATF2, BDNF, ATF1, CREM, CREB1, MAPK1, CREB3, NTRK2, CREB3L4, MAPK3, MAP2K2, MAP2K1, CREB3L1, CREB3L2, CREB3L3, CREB5

Caption: The ERK signaling pathway. BDNF combines with its specific receptor Trk-B and the compound object can activate the Ras-dependent cascade. The Ras-dependent cascade is Ras-Raf-MEK-ERK signaling pathway. Phosphorylated ERK1/2 (p-ERK1/2) can further phosphorylate CREB and promote the transcription of BDNF mRNA. PD98059 prevents the ERK1/2 from being phosphorylated. Activating reactions were depicted by an arrow with a black color and the inhibiting effect of PD98059 was depicted by a line with a red color. The proteins involved in the present study were marked by a rectangle box with a black color. BDNF brain-derived neurotrophic factor, CREB cAMP response element-binding protein, ERK1/2 extracellular signal-regulated kinase 1/2, MEK ERK1/2 kinase, p-CREB phosphor-CREB, p-ERK1/2 phosphor-ERK 1/2, Trk-B tyrosine receptor kinase B
Paper: Antidepressant-like effects of acupuncture involved the ERK signaling pathway in rats. Xuhui Zhang, et al. BMC Complement Altern Med. 2016;16:380. PMC5041500, F1
Pathway figure: ERK signaling pathway
